Ortholog: glucitol/sorbitol PTS system EIIA component
KEGG ortholog K02781
Symbol: srlB
EC: 2.7.1.198

[Reactions catalysed]
* Protein N(pi)-phospho-L-histidine + D-Sorbitol <=> Protein histidine + Sorbitol 6-phosphate (R05820)

[Pathways]
* Fructose and mannose metabolism (map00051)
* Metabolic pathways (map01100)
* Phosphotransferase system (PTS) (map02060)

[Functional classification]
* KEGG Orthology (KO) > Brite Hierarchies > Protein families: signaling and cellular processes > Transporters
* Enzymes > 2. Transferases > 2.7  Transferring phosphorus-containing groups > 2.7.1  Phosphotransferases with an alcohol group as acceptor > 2.7.1.198  protein-Npi-phosphohistidine---D-sorbitol phosphotransferase
* Transporters > Phosphotransferase system (PTS) > Enzyme II > Glucitol/sorbitol-specific II component

[Genes in model organisms]
* Escherichia coli K-12 MG1655: srlB

[Cross-references]
* COG: COG3731
* GO: 0008982
* TC: 4.A.4.1

[References]
* Reizer J et al. Proposed topology of the glucitol permeases of Escherichia coli and Clostridium acetobutylicum. Curr Microbiol 33:331-3 (1996) PMID:8875915
